SULT1A2 (Homo sapiens): relations recorded in Comparative Toxicogenomics Database
Gene-to-gene relations here were derived automatically, often by joining two papers through a shared chemical. They need not mean that one gene acts on the other.

SULT1A2 catalyses a step that follows the step catalysed by CYP1A1 [PMID 16167840, 17279779, 26940682]; CYP1A2 [PMID 447677, 15616152, 16167840, 17279779, 17909072, 20192249 and 1 more]; CYP1B1 [PMID 447677, 15616152, 17279779, 26940682]; CYP2C19 [PMID 447677, 15616152, 17279779, 26940682]; CYP2E1 [PMID 15051535, 17433394, 21343587].
SULT1A2 changes the state of HPRT1 [PMID 7728948, 26940682].
SULT1A2 controls consumption of 1-Hydroxypyrene [PMID 24140465]; 2-naphthylamine [PMID 17433394]; N-hydroxy-4-aminobiphenyl [PMID 17433394]; N-hydroxy-PhIP [PMID 26940682]; PhIP [PMID 26940682]; Resveratrol [PMID 16418064]; benzyl alcohol [PMID 26663444]; caffeic acid [PMID 17433394]; catechol [PMID 17433394].
SULT1A2 has its expression controlled by NOG [PMID 27188386]; TGFB1 [PMID 30165855].
SULT1A2 is affected by 17beta-estradiol [PMID 30165855]; 2,3,7,8-tetrachlorodibenzodioxine [PMID 20106945, 21632981]; 4,4'-sulfonyldiphenol [PMID 31601247]; Arsenic Trioxide [PMID 22521957]; N,N-diethyl-m-toluamide [PMID 27091632]; O-methyleugenol [PMID 32234424]; acetyl-CoA [PMID 20545351]; all-trans-retinoic acid [PMID 33167477]; benzo[a]pyrene [PMID 27901495, 32234424]; benzo[a]pyrene diol epoxide I [PMID 19150397]; bisphenol A [PMID 30903817, 31601247]; copper(II) sulfate [PMID 19549813]; cyclosporin A [PMID 20106945, 25562108]; dorsomorphin [PMID 27188386]; doxorubicin [PMID 29803840]; entinostat [PMID 26272509, 27188386]; ethylparaben [PMID 37690743]; fipronil [PMID 27091632]; folic acid [PMID 21867686]; mercury dibromide [PMID 26272509, 27188386]; methyl methanesulfonate [PMID 23649840]; p-chloromercuribenzoic acid [PMID 26272509, 27188386]; panobinostat [PMID 26272509, 27188386]; paracetamol [PMID 29067470]; phenylmercury acetate [PMID 26272509, 27188386].
SULT1A2 is affected by quercetin [PMID 21632981]; sunitinib [PMID 31533062]; valproic acid [PMID 23179753, 28001369].